bassianolide biosynthetic gene cluster (FunBGCs FBGC00390)

Organism: Beauveria bassiana ATCC 7159
Core enzymes: NRPS

Genes, in cluster order
- bbBsls (ACR78148.1): nonribosomal peptide synthetase BbBSLS

References: PMID 19285149, doi:10.1016/j.fgb.2009.03.001